propionic acid
Bos indicus x Bos taurus, Comparative Toxicogenomics Database, MeSH C029658

Propionic acid results in decreased activity of protein:
- GPT (PMID 17169313)
